Reaction: 4-Bromocatechol + H2O = 4-bromophenol + H2O2
Mass and charge balanced.

The same reaction in each source database:
- SABIO-RK: H2O2 + p-Bromophenol = H2O + 4-Bromocatechol

Names: tyrosinase
EC numbers: 1.14.18.1 (tyrosinase)
Source identifiers: SABIO-RK 6678
MetaNetX MNXR132875
